Organism: Malus domestica (Apple) (Pyrus malus)

Member: Leucoanthocyanidin dioxygenase, gene ANS, UniProt P51091, EC 1.14.20.4
  a (2R,3S,4S)-leucoanthocyanidin + 2-oxoglutarate + O2 = a 4-H-anthocyanidin with a 3-hydroxy group + succinate + CO2 + 2 H2O [RHEA:54432]
  Cofactors: Fe cation, L-ascorbate
  Function: Oxidation of leucoanthocyanidins into anthocyanidins.

Pathway: anthocyanin biosynthesis (pigment biosynthesis) in Malus domestica (Apple) (Pyrus malus).
